Summary of mitochondrial-damage-induced VC
The Role of Mitochondria in Vascular Calcification. Pengbo Wang, et al. J Transl Int Med. 2020 Jun;8(2):80-90. PMC7500121, F2

Summary of mitochondrial-damage-induced VC. In total, mitochondria could affect VC in three main ways. Direct damage to mtDNA caused by various of factors could damage the structure and function of ETC, such as mtDNA inherited defects or POLG-related Pol γ defects and high-phosphate environment VC such as the high-phosphate environment or due to POLG mutations and eventually lead to VC. Second, mitochondria could also directly participate in the process of VC by oxidative stress injury. ROS is a core factor for VSMCs calcification caused by activating related signaling pathway or breaking the balance of mitochondrial fusion–fission. Finally, mitochondria could indirectly regulate VC process through some biological behavior, such as autophagy/mitophagy and apoptosis; these behaviors could regulate the release of EVs or MVs and further participate in the development of VC. ETC, electron transport chain; mtDNA, mitochondrial DNA; Pol γ, DNA polymerase gamma; ROS, reactive oxygen species; NADPH, nicotinamide adenine dinucleotide phosphate; Drp1, dynamin-related protein 1; EV, extracellular vesicle; MV, matrix vesicle; Pi, inorganic phosphate; ATP, adenosine triphosphate; ADP, adenosine diphosphate; NF-ϰB, nuclear factor-kappa B; PI3K, phosphatidylinositol 3-kinase; AKT, protein kinase-B; Runx2, Runt-related transcription factor 2; VSMC, vascular smooth muscle cell; MMP, mitochondrial membrane potential.
